Relations of Homo sapiens 3alpha,7alpha,24-trihydroxy-5beta-cholestan-26-oyl-CoA in Recon X, through Pathway Commons
These relations were computed from reaction records, so a cited paper may support only one of the underlying steps.

3alpha,7alpha,24-trihydroxy-5beta-cholestan-26-oyl-CoA is produced from 3alpha,7alpha-dihydroxy-5beta-cholest-24-enoyl-CoA [PMID 8902629, 11181649, 16766224].
3alpha,7alpha,24-trihydroxy-5beta-cholestan-26-oyl-CoA is used to produce 3alpha,7alpha-dihydroxy-5beta-cholest-24-enoyl-CoA.